Disease: CASGID syndrome
KEGG disease H02847
Also called: Infantile cataract, skin abnormalities, glutamate excess, and impaired intellectual development
Category: Inherited metabolic disorder

Infantile cataract, skin abnormalities, glutamate excess, and impaired intellectual development (CASGID) is an inborn error of metabolism caused by a glutaminase (GLS) hyperactivity variant, the enzyme converting glutamine into glutamate.

[Genes]
  GLS (glutaminase)

[Networks]
  Neuroactive ligand signaling (nt06544)

[Classification]
  Human diseases in ICD-11 classification > 05 Endocrine, nutritional or metabolic diseases > Metabolic disorders > Inborn errors of metabolism > 5C50  Inborn errors of amino acid or other organic acid metabolism
  Pathway-based classification of diseases > Signal transduction > nt06544  Neuroactive ligand signaling

[Cross-references]
  ICD-11: 5C50.Y
  OMIM: 618339

[References]
  Rumping L et al. GLS hyperactivity causes glutamate excess, infantile cataract and profound developmental delay. Hum Mol Genet 28:96-104 (2019) doi:10.1093/hmg/ddy330
